Caption: Feedback in the lactose-uptake pathway. Three genes under common regulatory control constitute the lactose-uptake pathway: lacZ encodes the enzyme to break down lactose, lacY encodes a permease (importer of lactose, shown in green), which actively imports lactose from the environment (here: the non-metabolizable lactose-analogue TMG, blue wedge) and lacA encodes a transacetylase. Bistability is achieved by a positive feedback-loop; the imported TMG acts as an inducer of the lac-genes by increasing the unbinding rate of LacI tetramer proteins (red) from the so-called operator binding sites in the lac-regulatory region. LacI tetramers inhibit the expression of the lac-genes. As a result, the induced state shown on the right, with the lac-genes expressed, is stable if the permease imports enough inducers to deactivate the repressors. The uninduced state shown on the left can also be stable, since in the absence of lac-expression, the repressors prevent expression of the lac-genes by binding to the regulatory region and forming a DNA loop. However, this regulatory circuit is built from stochastic components and can be interrupted by random fluctuations of the number of mRNA, proteins, inducer, repressors or the binding state of repressors to DNA. These fluctuations lead to transitions between the induced and uninduced states.
Paper: What makes the lac-pathway switch: identifying the fluctuations that trigger phenotype switching in gene regulatory systems. Prasanna M. Bhogale, et al. Nucleic Acids Res. 2014 Oct 13;42(18):11321-11328. PMC4191413, F1
Pathway figure: Feedback in the lactose-uptake pathway
